Data on one enzyme class from the literature (BRENDA)
Reaction: acetyl-CoA + UDP-4-amino-4,6-dideoxy-N-acetyl-beta-L-altrosamine = CoA + UDP-2,4-diacetamido-2,4,6-trideoxy-beta-L-altropyranose

Schoenhofen, I.C.; McNally, D.J.; Brisson, J.; Logan, S.M. Elucidation of the CMP-pseudaminic acid pathway in Helicobacter pylori: synthesis from UDP-N-acetylglucosamine by a single enzymatic reaction (2006), Glycobiology, 16, 8C-14C.
Organisms: Helicobacter pylori
Substrates and products: acetyl-CoA + UDP-4-amino-4,6-dideoxy-N-acetyl-beta-L-altrosamine -> CoA + UDP-2,4-diacetamido-2,4,6-trideoxy-beta-L-altropyranose (N-4-acetylation)

Liu, Y.; Ud-Din, A.; Roujeinikova, A. Cloning, purification and preliminary crystallographic analysis of the Helicobacter pylori pseudaminic acid biosynthesis N-acetyltransferase PseH (2014), Acta Crystallogr. Sect. F, 70, 1276-1279.
Organisms: Helicobacter pylori, Helicobacter pylori ATCC 700392
Subunits: x * 21000-22000, SDS-PAGE, x * 21400, calculated [Helicobacter pylori]
Molecular weight: 21400 Da (x * 21000-22000, SDS-PAGE, x * 21400, calculated) [Helicobacter pylori]
Crystal structure: to 2.5 A resolution, space group I222 or I212121, with unit-cell parameters a = 107.8, b = 145.4, c = 166.3 A [Helicobacter pylori]

Song, W.S.; Nam, M.S.; Namgung, B.; Yoon, S.I. Structural analysis of PseH, the Campylobacter jejuni N-acetyltransferase involved in bacterial O-linked glycosylation (2015), Biochem. Biophys. Res. Commun., 458, 843-848.
Organisms: Campylobacter jejuni, Campylobacter jejuni PT14
Substrates and products: acetyl-CoA + UDP-4-amino-4,6-dideoxy-N-acetyl-beta-L-altrosamine -> CoA + UDP-2,4-diacetamido-2,4,6-trideoxy-beta-L-altropyranose [Campylobacter jejuni, Campylobacter jejuni PT14]
Crystal structure: PseH alone and in complex with AcCoA, to 1.95 A resolution. PseH folds into a single-domain structure of a central beta-sheet decorated by four alpha-helices with two continuously connected grooves. A deep groove accommodates the AcCoA molecule. The acetyl end of AcCoA points toward an open space in a neighboring shallow groove, which is occupied by extra electron density that potentially serves as a pseudosubstrate. PseH may utilize a catalytic mechanism of acetylation different from other glycosylation-associated acetyltransferases [Campylobacter jejuni]

Ud-Din, A.I.; Liu, Y.C.; Roujeinikova, A. Crystal structure of Helicobacter pylori pseudaminic acid biosynthesis N-acetyltransferase PseH: implications for substrate specificity and catalysis (2015), PLoS ONE, 10, e0115634.
Organisms: Helicobacter pylori, Helicobacter pylori ATCC 700392
Crystal structure: in complex with cofactor acetyl-CoA, to 2.3 A resolution. PseH is a homodimer in the crystal, each subunit of which has a central twisted beta-sheet flanked by five alpha-helices. The cofactor-binding site is located between the splayed strands beta4 and beta5. The catalytic mechanism involves direct acetyl transfer from AcCoA without an acetylated enzyme intermediate. Modeling of the Michaelis complex suggests that the nucleotide- and 4-amino-4,6-dideoxy-beta-L-AltNAc-binding pockets form extensive interactions with the substrate and are thus the most significant determinants of substrate specificity. A hydrophobic pocket accommodating the 6'-methyl group of the altrose dictates preference to the methyl over the hydroxyl group [Helicobacter pylori]

Enzyme: EC 2.3.1.202: UDP-4-amino-4,6-dideoxy-N-acetyl-beta-L-altrosamine N-acetyltransferase.
Class: Transferases > Acyltransferases > Transferring groups other than aminoacyl groups
Synonyms: A911_06385, CMP-pseudaminic acid N-acetyltransferase, PsEH
MetaCyc pathways: CMP-pseudaminate biosynthesis
Schoenhofen 2006, Names used: CMP-pseudaminic acid N-acetyltransferase; PsEH
Liu 2014, Protein: pseH (O25094) [Helicobacter pylori, Helicobacter pylori ATCC 700392]
Liu 2014, Names used: PsEH [Helicobacter pylori]
Song 2015, Protein: A0A0J9X276 (subsp. jejuni) [Campylobacter jejuni, Campylobacter jejuni PT14]
Song 2015, Names used: A911_06385 [Campylobacter jejuni]
Ud-Din 2015, Protein: pseH (O25094) [Helicobacter pylori, Helicobacter pylori ATCC 700392]
Ud-Din 2015, Names used: PsEH [Helicobacter pylori]